# Tln1
Organism: Mus musculus
Protein name: Talin-1

Receptors in cell-cell communication lists:
1. Itgb3 (Integrin beta-3): listed by LIANA mouse consensus, OmniPath ligrecextra; stimulation; PMID 17218263, 19118207, 12606711, 9065427, 16546176, 12535520, 11932255, 10497223, 19843520, 20739287, 18156175, 32196115, 11412103
2. A0A338P795: listed by OmniPath ligrecextra; stimulation; PMID 22025551, 12606711, 19118207, 32196115
3. Itgal (Integrin alpha-L): listed by CellTalkDB; PMID 22431571, 22075696
4. Itgb1 (Integrin beta-1): listed by CellTalkDB; PMID 20332112
5. Itgb2 (Integrin beta-2): listed by CellTalkDB; PMID 17114441
6. Itgb5 (Integrin beta-5): listed by LIANA mouse consensus